# C1y-C2b:C1y-*:C1b+C1z-C1b+C2c; C1z-C2c:C1y-*:C1a+C1b+C1y-C1a+C1b+C2b
KEGG reaction class RC00362 (atom-type changes at the reaction centre, the different atoms and the matched atoms)

Substrate-product pairs
  Geranylgeranyl diphosphate / Prephytoene diphosphate
  trans,trans-Farnesyl diphosphate / Presqualene diphosphate

Reactions
  2 trans,trans-Farnesyl diphosphate <=> Diphosphate + Presqualene diphosphate (R00702)
  2 Geranylgeranyl diphosphate <=> Diphosphate + Prephytoene diphosphate (R02065)

Pathways
  Steroid biosynthesis (rn00100)
  Carotenoid biosynthesis (rn00906)
  Sesquiterpenoid and triterpenoid biosynthesis (rn00909)
  Metabolic pathways (rn01100)
  Biosynthesis of secondary metabolites (rn01110)

Orthologs
  farnesyl-diphosphate farnesyltransferase [EC:2.5.1.21] (K00801)
  15-cis-phytoene synthase [EC:2.5.1.32] (K02291)
  4,4'-diapophytoene synthase [EC:2.5.1.96] (K10208)
  15-cis-phytoene synthase / lycopene beta-cyclase [EC:2.5.1.32 5.5.1.19] (K17841)
  lycopaoctaene synthase [EC:2.5.1.148] (K23152)
